One subsystem of iMM1415, a genome-scale metabolic model of Mus musculus: 2 reactions.

- H2O + Inorganic triphosphate => H+ + Phosphate + Diphosphate in the cytosol. Inorganic triphosphatase (EC 3.6.1.25), no gene assigned.
- H2O + Inorganic triphosphate => H+ + Phosphate + Diphosphate in the mitochondria. Inorganic triphosphatase, mitochondrial (EC 3.6.1.25), no gene assigned.

Subsystem: Others